# staphostatin B
KEGG ortholog K23597
Symbol: sspC

Functional classification
  KEGG Orthology (KO) > Brite Hierarchies > Protein families: metabolism > Peptidases and inhibitors
  Peptidases and inhibitors > Peptidase inhibitors > Family I57: staphostatin B family

References
  Nickerson N et al. Comparison of Staphopain A (ScpA) and B (SspB) precursor activation mechanisms reveals unique secretion kinetics of proSspB (Staphopain B), and a different interaction with its cognate Staphostatin, SspC. Mol Microbiol 75:161-77 (2010) doi:10.1111/j.1365-2958.2009.06974.x
